EXT1 (Homo sapiens): relations recorded in HumanCyc
These relations were computed from reaction records, so a cited paper may support only one of the underlying steps.

EXT1 catalyses a step that follows the step catalysed by SLC35D1 [PMID 9620772, 9756849]; UGDH [PMID 9620772, 9756849].
EXT1 catalyses a step that precedes the step catalysed by NME1 [PMID 9620772, 9756849, 9924799]; NME2 [PMID 9620772, 9756849, 9924799]; NME2P1 [PMID 9620772, 9756849]; NME3 [PMID 9620772, 9756849]; NME4 [PMID 9098850, 9620772, 9756849]; NME5 [PMID 9620772, 9756849]; NME6 [PMID 9620772, 9756849]; NME7 [PMID 9620772, 9756849]; RRM1 [PMID 9620772, 9756849, 16376858]; RRM2 [PMID 9620772, 9756849, 16376858]; RRM2B [PMID 9620772, 9756849].
EXT1 controls consumption of UDP-alpha-D-glucuronate(3-) [PMID 6496574, 7550340, 7711731, 8782816, 8894688, 8981950 and 10 more]; alpha-N-Acetyl-D-glucosaminyl-(1->4)-beta-D-glucuronosyl-(1->3)-beta-D-galactosyl-(1->3)-beta-D-galactosyl-(1->4)-beta-D-xylosylproteoglycan [PMID 9620772, 9756849].
EXT1 controls production of UDP(3-) [PMID 7550340, 8782816, 9037597, 9463333, 9473480, 9479495 and 7 more].
EXT1 is in a complex with EXT2 [PMID 10639137, 14681455, 36402845, 36593275].